G protein-coupled receptor 176
KEGG ortholog K08442
Symbol: GPR176

Genes in model organisms
* Homo sapiens (human): GPR176
* Rattus norvegicus (rat): Gpr176
